S (cpd00074) in ModelSEED biochemistry

formula S, charge 0, mass 32.0; SMILES [S]; InChIKey NINIDFKCEFEMDL-UHFFFAOYSA-N

Synonyms: 16S; Elemental sulfur; Intracellular-Sulfur; S0; S8; Schwefel; Sulfur; Sulfur, precipitated

KEGG C00087; MetaCyc Elemental-Sulfur, Intracellular-Sulfur; ChEBI 26833; BiGG s

Formed in:
- H2S2O3 => S + Sulfite (rxn00625)
- H2O + Glucobrassicin <=> D-Glucose + Sulfate + H+ + S + 3-Indoleacetonitrile (rxn02865, EC 3.2.1.147)
- S [outside] <=> S [inside] (rxn10605)
- O2 + DNTP + Reduced flavoprotein <=> H2O + S + Paraoxon + Oxidized flavoprotein (rxn13961, EC 1.14.14.1)
- H2O + Glucobrassicin <=> Sulfate + H+ + S + beta-D-Glucose + 3-Indoleacetonitrile (rxn15446, EC 3.2.1.147)
- H2O + Glucobrassicin <=> Sulfate + H+ + S + 3-Indoleacetonitrile + alpha-D-Glucose (rxn15447, EC 3.2.1.147)
- S-Sulfanylglutathione => GSH + S (rxn15776, EC 1.13.11.18)
- H+ + 2 Cytochrome c3+ + H2S <=> S + 2 Cytochrome c2+ (rxn16341, EC 1.8.2.3)
- H+ + H2S => S + H2 (rxn19879, EC 1.97.1.3)
- 4 H+ + Sulfite + H2S => 3 H2O + 2 S (rxn20671)
- H+ + H2S + ETR-Quinones <=> S + ETR-Quinols (rxn20673, EC 1.8.5.4)
- H2O + Tetrathionate => Sulfate + H+ + S + H2S2O3 (rxn21157)
- benzylglucosinolate aglycone => Sulfate + S + Benzyl cyanide (rxn22321)
- H2S + 2 Cytochromes-C-Oxidized <=> H+ + S + 2 Cytochromes-C-Reduced (rxn24656, EC 1.8.2.3)
- Tetrathionate => S + Trithionate (rxn24858)
- 9-mercaptodesthiobiotin => S + Dethiobiotin (rxn30863)
- NAD + H2S <=> NADH + S (rxn40223, EC 1.8.1.18)
- NADP + H2S <=> NADPH + S (rxn40235)
- 2-(2-phenylethyl)-thiohydroximate-O-sulfate => Sulfate + S + 2-phenylethyl cyanide (rxn41023, EC 4.99.1.M4)
- THIOHYDROXIMATE-O-SULFATES <=> Sulfate + S + Nitriles (rxn41191)
- indol-3-ylacetothiohydroxamate-O-sulfonate => Sulfate + S + 3-Indoleacetonitrile (rxn43283)
- 2-propenyl-thiohydroximate-O-sulfate => Sulfate + S + 3-butenylnitrile (rxn44397)
- 3 H+ + Sulfite + 2 H2S => 3 H2O + 3 S (rxn45115)
- H2O + sulfinylidenemethanethione <=> H+ + S + monothiocarbonate (rxn47481)
- H2S + NAD-P-OR-NOP <=> S + NADH-P-OR-NOP (rxn47728, EC 1.8.1.18)
- 2-[4-(methylsulfanyl)butyl]-thiohydroximate-O-sulfate => Sulfate + S + 5-(methylsulfanyl)pentanenitrile (rxn47855)
- H2S + 2 Fe(III)-[cytochrome c] <=> H+ + S + 2 Fe(II)-[cytochrome c] (rxn49935)
- H+ + H2S + a_quinone <=> S + a quinol (rxn49937)
- No-Alkenyl-Thiohydroximate-O-Sulfates <=> Sulfate + S + R-CN (rxn54765)
- H2O + isothiocyanate + 2 Fe(III)-[cytochrome c] <=> 2 H+ + S + Cyanate + 2 Fe(II)-[cytochrome c] (rxn55553)
- (Z)-3-hydroxypropyl-N-(sulfonatooxy)methanimidothioate => Sulfate + S + 4-hydroxybutylnitrile (rxn56682)
- 2-[4-(methylsulfanyl)butyl]-sulfinylhydroximate-O-sulfate => Sulfate + S + 5-methylsulfinylpentyl nitrile (rxn56683)
- H2O + Thiocyanate + 2 Cytochromes-C-Oxidized <=> 2 H+ + S + Cyanate + 2 Cytochromes-C-Reduced (rxn60241)
Consumed in:
- H2O + O2 + 2 S => Sulfite + H2S (rxn00091, EC 1.13.99.-)
- H2O + O2 + S => H+ + Sulfite (rxn00565, EC 1.13.11.18)
- 2 S + Dethiobiotin => H+ + BIOT + H2S (rxn00796)
- S + Hercynine <=> Ergothioneine (rxn03332)
- 4 H2O + O2 + 4 S => 4 H+ + 2 Sulfite + 2 H2S (rxn05093, EC 1.13.11.55)
- 2 S-Adenosyl-L-methionine + S + Dethiobiotin <=> 2 L-Methionine + BIOT + 2 5'-Deoxyadenosine (rxn05927, EC 2.8.1.6, 2.8.1.6-)
- S + Donor <=> H2S + Oxidized donor (rxn06407, EC 1.97.1.3)
- 2 S-Adenosyl-L-methionine + 2 S + Octanoyl-ACP <=> 2 L-Methionine + 2 5'-Deoxyadenosine + Lipoyl-ACP (rxn07582, EC 2.8.1.8)
- S-Adenosyl-L-methionine + S + Dethiobiotin => L-Methionine + H+ + BIOT + 5'-Deoxyadenosine (rxn08180, EC 2.8.1.6)
- S + Dethiobiotin => 2 H+ + BIOT (rxn09531)
- S + AH2 <=> H2S + A (rxn11983)
- 2 S-Adenosyl-L-methionine + 2 S + Protein N6-(octanoyl)lysine <=> 2 L-Methionine + 2 5'-Deoxyadenosine + Protein N6-(lipoyl)lysine (rxn14033, EC 2.8.1.8)
- 2 S-Adenosyl-L-methionine + S + Dethiobiotin + 2 e- <=> 2 L-Methionine + BIOT + 2 5'-Deoxyadenosine (rxn14045, EC 2.8.1.6)
- S + Donor-H2 <=> H2S + Acceptor (rxn17373, EC 1.97.1.3)
- 4 H2O + O2 + 5 S <=> 4 H+ + Sulfite + 2 H2S + H2S2O3 (rxn24706)
- S + H2S <=> H+ + Polysulfides (rxn24874)
- 2 S-Adenosyl-L-methionine + 3 S + Protein-6-N-octanoyl-lysine <=> 2 L-Methionine + 2 5'-Deoxyadenosine + Protein-6-N-lipoyl-lysine (rxn27532, EC 2.8.1.8)
- S-Adenosyl-L-methionine + 2 S + Protein N6-(octanoyl)lysine <=> L-Methionine + H+ + 5'-Deoxyadenosine + Protein N6-(lipoyl)lysine (rxn31528)
- S-Adenosyl-L-methionine + 2 S + Octanoyl-ACP <=> L-Methionine + H+ + 5'-Deoxyadenosine + Lipoyl-ACP (rxn31529)
- S + Sulfur-binding-protein <=> Sulfurylated-sulfur-binding-protein (rxn43723)
- ATP + S + ETR-Quinols + cytidylyl molybdenum cofactor (trioxo) <=> ADP + Phosphate + H+ + ETR-Quinones + cytidylyl molybdenum cofactor (sulfo-dioxo) (rxn59558)
- S + Arsenite <=> H+ + sulfanylarsonate (rxn60699)